EC 2.3.1.B41: protein-long-chain fatty-acyl-lysine deacylase (NAD+) (BRENDA) (part 3 of 5)
Reaction: NAD+ + [protein]-N6-palmitoyl-L-lysine = nicotinamide + [protein]-L-lysine + 2'-O-palmitoyl-ADP ribose

Function (continued):
- metabolism (SIRT6 acts as a tumor suppressor in human glioma. SIRT6 binds to poly(C)-binding protein 2 (PCBP2) promoter region and deacetylates H3K9ac, resulting in transcription regression); Homo sapiens [Chen 2014]
- metabolism (SIRT6 cooperates with SIRT5 to regulate bovine preadipocyte differentiation and lipid metabolism via the AMPKalpha signaling pathway, feedback synergistic regulation of SIRT5 and SIRT6 on differentiation and lipid deposition. In the differentiation process of bovine preadipocytes, inhibition of SIRT5 significantly promotes SIRT6 expression); Bos taurus [Hong 2020]
- metabolism (SIRT6 may play a role in synaptic function and neuronal maturation and it may be implicated in the regulation of neuronal survival); Mus musculus [Cardinale 2015]
- metabolism (SIRT6 promotes the secretion of tumor necrosis factor alpha by removing the fatty acyl modification on K19 and K20 of TNFalpha); Homo sapiens [Jiang 2013]
- metabolism (SIRT6 suppresses glycolysis in bladder cancer cells); Homo sapiens [Wu 2014]
- metabolism (SIRT6 upregulates COX-2 levels and acts as an oncogene in skin carcinogenesis); Homo sapiens, Mus musculus [Ming 2014]
- metabolism (cells overexpressing Sirt6 have a lower proliferation rate with a lower percentage of cells in mitosis, roles for Sirt6 in the nucleolus and in the mitotic phase of the cell cycle); Homo sapiens [Ardestani 2012]
- metabolism (circadian clock relies on a transcription and translation feedback loop (TTFL). Two transcription factors, i.e. Bmal1 and Clock, activate the transcription of Period (Per) and Cryptochrome (Cry), which inhibit their own transcription when accumulated to a critical concentration. NAD+-dependent deacylase Sirt1 deacetylates Bmal1 and Per2 to regulate circadian rhythms. Sirt6 interacts with Bmal1 to regulate clock-controlled gene (CCG) expression by local chromatin remodeling. Loss of Sirt6 jeopardizes circadian phase. At molecular level, Sirt6 interacts with and deacetylates Per2, thus preventing its proteasomal degradation. Important function of Sirt6 in the direct regulation of TTFL and circadian rhythms); Mus musculus [Sun 2019]
- metabolism (fatty acids and SIRT6 regulation, overview. Nucleosome structure may as well modulate SIRT6 activity. Role of SIRT6 metabolic homeostasis, cellular metabolism and metabolic diseases, and protein networks, detailed overview. Regulation in cancer, stress response, senescence, and aging); Homo sapiens, Mus musculus [Chang 2020]
- metabolism (myostatin (Mstn) and SIRT6 expression exhibit reciprocal relationship, overview); Homo sapiens, Mus musculus [Samant 2017]
- metabolism (telomere stability, movement, and chromosomal condensation are regulated by SIRT6 in the presence of oxidative damage at telomeres); Homo sapiens [Gao 2018]
- metabolism (the enzyme promotes TNF-alpha secretion by defatty acylation); Homo sapiens [Zhang 2016]
- physiological function (SIRT6 downregulates the expression of mitogen-activated protein kinase pathway genes, signaling, and proliferation. In addition, inactivation of ERK2/p90RSK signaling triggered by high SIRT6 levels increases DNA repair via Chk1 and confers resistance to DNA damage); Homo sapiens [Cea 2016]
- physiological function (SIRT6 facilitates directional telomere movement upon oxidative damage. Oxidative damage at telomeres triggers directional telomere movement. The presence of the human Sir2 homologue, sirtuin 6 (SIRT6) is required for oxidative damage-induced telomeric movement. SIRT6 recruits the chromatin-remodeling protein SNF2H to damaged telomeres, which appears to promote chromatin decondensation independent of its deacetylase activity. SIRT6 is critical for directional movement in DNA damage repair. SIRT6 increases the short-term telomere mobility in response to telomere-specific oxidative damage. SIRT6 cooperates with SNF2H in the regulation of telomere chromatin structure, overview); Homo sapiens [Gao 2018]
- physiological function (SIRT6 histone deacetylase functions as a potential oncogene in human melanoma. Autophagy is important in melanoma and is associated with SIRT6. Increased SIRT6 expression may contribute to melanoma development and/or progression, potentially via senescence- and autophagy-related pathways); Homo sapiens [Garcia-Peterson 2017]
- physiological function (SIRT6 is a critical modulator of retinal function, likely through its effects on chromatin); Homo sapiens [Silberman 2014]
- physiological function (SIRT6 is an ADP-ribosyltransferase and NAD+-dependent deacetylase of acetyl and long-chain fatty acyl groups, playing central roles in lipid and glucose metabolism. It is closely related to the occurrence of diabetes and obesity caused by overnutrition and aging. SIRT6 inhibits bovine preadipocyte differentiation and lipid synthesis, cooperating with SIRT5 to decrease lipid deposition, and repressed cell cycle arrest of preadipocytes. SIRT6 inhibits preadipocyte differentiation and lipid deposition by activating the adenosine monophosphate activated protein kinase alpha (AMPK?) pathway. SIRT6 may promote the proliferation of preadipocytes by inhibiting cell cycle arrest); Bos taurus [Hong 2020]
- physiological function (SIRT6 is involved in mechanisms of stress protection. Function of SIRT6 in the maintenance of stress granules in response to stress); Mus musculus [Jedrusik-Bode 2013]
- physiological function (SIRT6 regulates metabolic homeostasis in skeletal muscle through activation of AMPK. AMPK mediates the SIRT6 effects. SIRT6 regulates AMPK activity and oxidation capacity in C2C12 myotubes); Mus musculus [Cui 2017]
- physiological function (SIRT6 safeguards human mesenchymal stem cells from oxidative stress by coactivating NRF2. Function of SIRT6 in maintaining hMSC homeostasis by serving as a NRF2 coactivator, which represents another layer of regulation of oxidative stress-associated stem cell decay. SIRT6 is required for NRF2-depedent HO-1 expression in human mesenchymal stem cells (hMSCs)); Homo sapiens [Pan 2016]
- physiological function (SIRT6 seems to act as an oncogene, by virtue of its ability to promote DNA repair, cancer cell invasiveness and inflammation); Homo sapiens [Sociali 2019b]
- physiological function (Sirt6 deacetylase activity regulates circadian rhythms via Per2. Sirt6 interacts with and deacetylates Per2, thus preventing its proteasomal degradation. SIRT6 regulates PER2 protein stability via the ubiquitin-proteasome pathway. Important function of Sirt6 in the direct regulation of TTFL and circadian rhythms. The deacetylase activity of SIRT6 is required for PER2 deacetylation); Mus musculus [Sun 2019]
- physiological function (Sirt6 is a critical regulator of endothelial senescence); Homo sapiens [Liu 2014]
- physiological function (Sirtuins (SIRTs) are NAD+-dependent deacylases that play a key role in transcription, DNA repair, metabolism, and oxidative stress resistance. Enhanced SIRT6 activity abrogates the neurotoxic phenotype of astrocytes expressing amyotrophic lateral sclerosis (ALS)-linked mutant SOD1. SIRT6 induces ARE-driven gene expression in astrocytes. And SIRT6 induces HO-1 and SRXN1 expression in astrocytes. Involvement of an additional protective pathway linking NMN treatment and increased SIRT6 activity to Nrf2 activation and upregulation of antioxidant defenses in astrocytes, overview); Homo sapiens [Harlan 2019]
- physiological function (enzyme SIRT6 evolved in eukaryotes to perform multiple critical roles in modulating gene expression, metabolism, DNA repair, and lifespan. In this context, SIRT6 plays key roles as a tumor suppressor and a critical modulator of metabolic homeostasis. SIRT6 accomplishes the transfer of radiolabel from [32P]NAD+ through an intramolecular mechanism, suggesting that SIRT6 may utilize ADP-ribosylation as a method to autoregulate its own activity. By modulating H3K9 acetylation, SIRT6 appears to act as a co-repressor of transcription factors, such as nuclear factor kappaB (NF-kappaB) and hypoxia-inducible factor-1alpha (HIF-1alpha). The removal of H3K9 acetylation by SIRT6 helps to regulate telomeric chromatin and gene expression. The role of SIRT6 as a protein deacetylase seems to expand beyond histone proteins. In fact, SIRT6 can directly remove acetyl groups from non-histone proteins. For instance, SIRT6 regulates hepatic glucose production by deacetylating the K549 residue of histone acetyltransferase (HAT) GCN5 and promoting its enzymatic activity. SIRT6 can also deacetylate pyruvate kinase M2 (PKM2) at K433 residue, driving its nuclear export and suppressing PKM2 oncogenic functions. In addition to its NAD+-dependent deacetylation and ADP-ribosylation activity, SIRT6 is also able to catalyze long-chain fatty deacylation, acting as a deacylase of tumor necrosis factor-alpha (TNF-alpha) and multiple secreted proteins. SIRT6 contains a large hydrophobic pocket that may favorably interact with long-chain fatty acyl groups, such as myristoyl. Interaction with these long-chain fatty acyl groups may serve as a regulatory step to modulate the histone deacetylase activity of SIRT6. Regulation of SIRT6 in mammalian cells, SIRT6 has functions in DNA repair, gene expression, telomeric maintenance, mitosis and meiosis, and protein networks, detailed overview); Homo sapiens [Chang 2020]
- physiological function (enzyme SIRT6 evolved in eukaryotes to perform multiple critical roles in modulating gene expression, metabolism, DNA repair, and lifespan. In this context, SIRT6 plays key roles as a tumor suppressor and a critical modulator of metabolic homeostasis. SIRT6 accomplishes the transfer of radiolabel from [32P]NAD+ through an intramolecular mechanism, suggesting that SIRT6 may utilize ADP-ribosylation as a method to autoregulate its own activity. SIRT6 catalyzes ADP-ribosylation at K521 residue of PARP1 to promote DSB repair under oxidative stress. such as nuclear factor kappaB (NF-kappaB) and hypoxia-inducible factor-1alpha (HIF-1alpha). The removal of H3K9 acetylation by SIRT6 helps to regulate telomeric chromatin and gene expression. The role of SIRT6 as a protein deacetylase seems to expand beyond histone proteins. In fact, SIRT6 can directly remove acetyl groups from non-histone proteins. For instance, SIRT6 regulates hepatic glucose production by deacetylating the K549 residue of histone acetyltransferase (HAT) GCN5 and promoting its enzymatic activity. SIRT6 can also deacetylate pyruvate kinase M2 (PKM2) at K433 residue, driving its nuclear export and suppressing PKM2 oncogenic functions. In addition to its NAD+-dependent deacetylation and ADP-ribosylation activity, SIRT6 is also able to catalyze long-chain fatty deacylation, acting as a deacylase of tumor necrosis factor-alpha (TNF-alpha) and multiple secreted proteins. SIRT6 contains a large hydrophobic pocket that may favorably interact with long-chain fatty acyl groups, such as myristoyl. Interaction with these long-chain fatty acyl groups may serve as a regulatory step to modulate the histone deacetylase activity of SIRT6. Regulation of SIRT6 in mammalian cells, SIRT6 has functions in DNA repair, gene expression, telomeric maintenance, mitosis and meiosis, and protein networks, detailed overview); Mus musculus [Chang 2020]
- physiological function (enzyme overexpression inhibits the proliferation of ovarian cancer cells SKOV-3 and OVCAR-3. The enzyme suppresses the expression of Notch 3 both at the mRNA and protein levels in ovarian cancer cells); Homo sapiens [Zhang 2015]
- physiological function (histone deacetylase SIRT6, one of the SIRT proteins, plays critical roles in controlling metabolism, genomic stability, inflammation, aging and cancer progression. SIRT6 regulates chemosensitivity in liver cancer cells via modulation of FOXO3 activity. SIRT6 interacts with FOXO3 and this interaction increases FOXO3 ubiquitination and decreases its stability. The effect of SIRT6 in preventing doxorubicin-induced cell death requires FOXO3. Overexpression of SIRT6 could not prevent doxorubicin-induced cell death in FOXO3 knockdown cells. SIRT6 plays a central role in determining doxorubicin-induced cell death via modulation of FOXO3 activity); Homo sapiens [Hu 2018]
- physiological function (histone deacetylase Sirtuin6 (Sirt6) has an essential role in the regulation of mitochondrial function in skeletal muscle and cardiomyocytes. Sirt6 also plays a specific role in mitochondrial homeostasis in podocytes. Analysis of the physiological function of Sirt6 in podocyte mitochondria and apoptosis under high-glucose conditions and mechanism, overview. Sirt6 suppresses high glucose-induced mitochondrial dysfunction and apoptosis in podocytes through AMPK activation); Homo sapiens [Fan 2019]
- physiological function (in gastrointestinal tumors, SIRT6 acts as a tumor suppressor, through different mechanisms, which include its ability to prevent the Warburg effect and genomic instability. In other types of tumors, including multiple myeloma and skin squamous cell carcinoma, high SIRT6 expression is associated with poor clinical outcome and may act pro-oncogenically. SIRT6 is involved in the regulation of a wide number of metabolic processes. SIRT6 deacetylase activity regulates the activity of NAD(P)(H) pools and nicotinamide phosphoribosyltransferase (NAMPT), the rate-limiting enzyme in the NAD+ salvage pathway from nicotinamide, in cancer cells. By controlling the biosynthesis of NAD+, NAMPT regulates the activity of NAD+-converting enzymes, such as CD38, poly-ADP-ribosepolymerases, and sirtuins (SIRTs). SIRT6 expression modulates the intracellular NADP(H) levels and G6PD activity. SIRT6 expression levels regulate NAD+ levels in different organs. SIRT6 regulates eNAMPT secretion. NAMPT is a direct substrate of SIRT6 deacetylation, with a mechanism that upregulates NAMPT enzymatic activity. SIRT6 affects intracellular NAMPT activity, boosts NAD(P)(H) levels, and protects against oxidative stress. In cancer, SIRT6 has been reported to play a context-dependent role. K53 is a key residue responsible for SIRT6-mediated upregulation of NAMPT activity, while K79 does not seem to be involved in SIRT6-mediated regulation of NAMPT enzymatic activity); Homo sapiens [Sociali 2019a]
- physiological function (neuroprotective functions for the histone deacetylase SIRT6. SIRT6 promotes DNA repair, but its activity declines with age, with a concomitant accumulation of DNA damage. SIRT6 regulates Tau protein stability and phosphorylation through increased activation of the kinase GSK3alpha/beta. SIRT6 is critical to maintain genomic stability in the brain and its loss leads to toxic Tau stability and phosphorylation. SIRT6 protects the brain from naturally accumulating DNA damage, in turn protecting against neurodegeneration); Homo sapiens, Mus musculus [Kaluski 2017]
- physiological function (sirtuin 6 (SIRT6) is involved in stress tolerance, DNA repair, inflammation, cancer, and life span. SIRT6 plays a protective role in fibrosis of different organs. It inhibits epithelial-to-mesenchymal transition during idiopathic pulmonary fibrosis. Also fibroblast-to-myofibroblast differentiation, which is characterized by increased expression of alpha-smooth muscle actin, is known to be involved in the pathogenesis of idiopathic pulmonary fibrosis. Analysis of the role of SIRT6 in the cellular model of fibroblast-to-myofibroblast differentiation induced by TGF-beta1 using human fetal lung fibroblasts (HFL1). Mechanistically, SIRT6 decreases phosphorylation and nuclear translocation of Smad2 under TGF-beta1 stimulation. SIRT6 interacts with the nuclear factor-kappaB (NF-kappaB) subunit p65 and represses TGF-beta1-induced NF-kappaB-dependent transcriptional activity, which is also dependent on its deacetylase activity. SIRT6 interacts with the nuclear factor-kappaB (NFkappaB) subunit p65 and represses TGF-beta1-induced NF-kappaB-dependent transcriptional activity, which is also dependent on its deacetylase activity); Homo sapiens [Zhang 2019]
- physiological function (sirtuin 6 (SIRT6), a nicotinamide adenine dinucleotide-dependent deacetylase, participates in various age-related disorders, such as dyslipidemia and cardiovascular diseases. SIRT6 inhibits cholesterol crystal-induced vascular endothelial dysfunction via Nrf2 activation. Minute cholesterol crystals (CCs), which are generated after excess free cholesterol accumulation, form not only in mature atherosclerotic plaques but also extremely early in atherosclerosis. Endothelial dysfunction is an early feature of atherogenesis, role of SIRT6 in minute CC-induced endothelial dysfunction and the related mechanism, overview. SIRT6 rescues minute CC-induced endothelial dysfunction partly via Nrf2 activation); Mus musculus [Jin 2020]
- physiological function (sirtuin 6 (SIRT6), a nicotinamide adenine dinucleotide-dependent deacetylase, participates in various age-related disorders, such as dyslipidemia and cardiovascular diseases. SIRT6 inhibits cholesterol crystal-induced vascular endothelial dysfunction via Nrf2 activation. Minute cholesterol crystals (CCs), which are generated after excess free cholesterol accumulation, form not only in mature atherosclerotic plaques but also extremely early in atherosclerosis. Endothelial dysfunction is an early feature of atherogenesis, role of SIRT6 in minute CC-induced endothelial dysfunction and the related mechanism, overview. SIRT6 rescues minute CC-induced endothelial dysfunction partly via Nrf2 activation. SIRT6 can protect HUVECs from minute CC-induced endothelial dysfunction); Homo sapiens [Jin 2020]
- physiological function (sirtuin family members function as NAD+-dependent deacetylases that are essential for tumor metastasis and epithelial-mesenchymal transition (EMT). EMT is a pivotal mechanism involved in tumor metastasis, which is the leading cause of poor prognosis for hepatocellular carcinoma (HCC). Increased sirtuin6 expression in hepatocellular carcinoma is associated with the poor prognosis. Sirtuin6 (SIRT6) promotes the EMT of hepatocellular carcinoma by stimulating autophagic degradation of E-cadherin via the lysosomal pathway. SIRT6 deacetylates Beclin-1 in HCC cells and this event leads to the promotion of the autophagic degradation of E-cadherin. E-cadherin degradation, invasion, and migration induced by SIRT6 overexpression can be rescued by dual mutation of Beclin-1 (inhibition of acetylation), CQ (autophagy inhibitor), and knockdown of Atg7. In addition, SIRT6 promotes N-cadherin and Vimentin expression via deacetylating FOXO3a in HCC. An increased vimentin and N-cadherin expression can be observed after SIRT6 is upregulated in Hep3B and LO2 cells. In MHCC-97H cells, downregulated SIRT6 causes opposite results); Homo sapiens [Han 2019]
- physiological function (sirtuin6 (SIRT6) is an NAD+-dependent deacetylase that targets a variety of proteins to regulate cellular processes and activities. Sirtuin family members are essential for tumor metastasis and epithelial-mesenchymal transition (EMT). Analysis of the mechanism by which SIRT6 facilitates EMT and metastasis, mechanism, overview. SIRT6 promotes HCC cell migration, invasion, and EMT. SIRT6 deacetylates Beclin-1 in HCC cells and this event leads to the promotion of the autophagic degradation of E-cadherin. SIRT6 also promotes N-cadherin and Vimentin expression via deacetylating FOXO3a in HCC. SIRT6 promotes the E-cadherin degradation in HCC via the lysosomal pathway, SIRT6 promotes the autophagic degradation of E-cadherin by deacetylating Beclin-1); Homo sapiens [Cai 2020]
- physiological function (sirtuins are protein deacylases regulating metabolism and stress responses, and are implicated in aging-related diseases. Sirtuin 6 (Sirt6)-dependent deacetylation of peptide substrates and complete nucleosomes activets by pyrrolo[1,2-a]quinoxaline derivatives); Homo sapiens [You 2017]
- physiological function (sirtuins can deacetylate histones, and can deacetylate diverse protein substrates and regulate many processes, including metabolism and cellular stress response. Each sirtuin uniquely accommodates varying long-chain acyl substrates. SIRT6, for example, has an elongated hydrophobic pocket and is hundreds-fold more catalytically efficient toward long-chain (e.g. myristoylated) peptide substrates compared with acetylated peptide substrates); Homo sapiens [Klein 2020]
- physiological function (the NAD+-dependent lysine deacylases, called sirtuins, are implicated in regulation of wide variety of biological functions ranging from cellular growth, stress-resistance, metabolism, genome stability to aging. Histone deacetylase SIRT6 blocks myostatin expression and development of muscle atrophy. SIRT6 controls myostatin (Mstn) expression by attenuating NF-kappaB binding to the Mstn promoter. Role for SIRT6 in maintaining muscle mass by controlling expression of atrophic factors like Mstn and activin); Homo sapiens, Mus musculus [Samant 2017]
- physiological function (the enzyme controls embryonic stem cell fate via TET-mediated production of 5-hydroxymethylcytosine); Mus musculus [Etchegaray 2015]
- physiological function (the enzyme deacetylates histone H3-Lys18 at pericentric chromatin to prevent mitotic errors and cellular senescence); Homo sapiens [Tasselli 2016]
- physiological function (the enzyme is a key modulator in the phenotypic conversion of cardiac fibroblasts to myofibroblasts); Rattus norvegicus [Tian 2015]
- physiological function (the enzyme regulates the expression of surface antigens to evade the detection by host immune surveillance. The physiological function of PfSir2A in antigen variation may be achieved by removing medium and long chain fatty acyl groups from protein lysine residues); Plasmodium falciparum [Zhu 2012]
- physiological function (the upregulation of SIRT6 expression is required for transforming growth factor-beta1 and H2O2 /HOCl reactive oxygen species to promote the tumorigenicity of hepatocellular carcinoma cells. The enzyme contributes to inhibitory effect of ERK pathway on cellular senescence); Homo sapiens [Feng 2015]
- physiological function Sirt6 directly controls proliferation and differentiation of chondrocytes; Mus musculus [Piao 2013]
- physiological function sirtuin 6 protects the heart from hypoxic damage. The protective mechanism of sirtuin 6 overexpression includes the activation of pAMPKalpha pathway, the increased proteinlevel of B-cell lymphoma 2, the inhibition of nuclear factor kappa-light-chain-enhancer of activated B cells, the decrease of reactive oxygen species, and the reduction in the protein level of phosphor-protein kinase B during hypoxia; Mus musculus [Maksin-Matveev 2015]

References:
[Zhu 2012] Zhu, A.Y.; Zhou, Y.; Khan, S.; Deitsch, K.W.; Hao, Q.; Lin, H. Plasmodium falciparum Sir2A preferentially hydrolyzes medium and long chain fatty acyl lysine (2012), ACS Chem. Biol., 7, 155-159.
[Chen 2014] Chen, X.; Hao, B.; Liu, Y.; Dai, D.; Han, G.; Li, Y.; Wu, X.; Zhou, X.; Yue, Z.; Wang, L.; Cao, Y.; Liu, J. The histone deacetylase SIRT6 suppresses the expression of the RNA-binding protein PCBP2 in glioma (2014), Biochem. Biophys. Res. Commun., 446, 364-369.
[Liu 2014] Liu, R.; Liu, H.; Ha, Y.; Tilton, R.G.; Zhang, W. Oxidative stress induces endothelial cell senescence via downregulation of Sirt6 (2014), Biomed Res. Int., 2014, 902842.
[Ming 2014] Ming, M.; Han, W.; Zhao, B.; Sundaresan, N.R.; Deng, C.X.; Gupta, M.P.; He, Y.Y. SIRT6 promotes COX-2 expression and acts as an oncogene in skin cancer (2014), Cancer Res., 74, 5925-5933.
[Wu 2014] Wu, M.; Dickinson, S.I.; Wang, X.; Zhang, J. Expression and function of SIRT6 in muscle invasive urothelial carcinoma of the bladder (2014), Int. J. Clin. Exp. Pathol., 7, 6504-6513.
[Jedrusik-Bode 2013] Jedrusik-Bode, M.; Studencka, M.; Smolka, C.; Baumann, T.; Schmidt, H.; Kampf, J.; Paap, F.; Martin, S.; Tazi, J.; Müller, K.M.; Krüger, M.; Braun, T.; Bober, E. The sirtuin SIRT6 regulates stress granule formation in C. elegans and mammals (2013), J. Cell Sci., 126, 5166-5177.
[Jiang 2013] Jiang, H.; Khan, S.; Wang, Y.; Charron, G.; He, B.; Sebastian, C.; Du, J.; Kim, R.; Ge, E.; Mostoslavsky, R.; Hang, H.C.; Hao, Q.; Lin, H. SIRT6 regulates TNF-alpha secretion through hydrolysis of long-chain fatty acyl lysine (2013), Nature, 496, 110-113.
[Cardinale 2015] Cardinale, A.; de Stefano, M.C.; Mollinari, C.; Racaniello, M.; Garaci, E.; Merlo, D. Biochemical characterization of sirtuin 6 in the brain and its involvement in oxidative stress response (2015), Neurochem. Res., 40, 59-69.
[Ardestani 2012] Ardestani, P.M.; Liang, F. Sub-cellular localization, expression and functions of Sirt6 during the cell cycle in HeLa cells (2012), Nucleus, 3, 442-451.
[Silberman 2014] Silberman, D.M.; Ross, K.; Sande, P.H.; Kubota, S.; Ramaswamy, S.; Apte, R.S.; Mostoslavsky, R.; PLoS One 9, e98831 (2014) SIRT6 is required for normal retinal function
[Piao 2013] Piao, J.; Tsuji, K.; Ochi, H.; Iwata, M.; Koga, D.; Okawa, A.; Morita, S.; Takeda, S.; Asou, Y. Sirt6 regulates postnatal growth plate differentiation and proliferation via Ihh signaling (2013), Sci. Rep., 3, 3022.
[Cea 2016] Cea, M.; Cagnetta, A.; Adamia, S.; Acharya, C.; Tai, Y.T.; Fulciniti, M.; Ohguchi, H.; Munshi, A.; Acharya, P.; Bhasin, M.K.; Zhong, L.; Carrasco, R.; Monacelli, F.; Ballestrero, A.; Richardson, P.; Gobbi, M.; Lemoli, R.M.; Munshi, N.; Hideshima, T.; Nencioni, A.; Chauhan, D.; Anderson, K.C. Evidence for a role of the histone deacetylase SIRT6 in DNA damage response of multiple myeloma cells (2016), Blood, 127, 1138-1150.
[Feng 2015] Feng, X.X.; Luo, J.; Liu, M.; Yan, W.; Zhou, Z.Z.; Xia, Y.J.; Tu, W.; Li, P.Y.; Feng, Z.H.; Tian, D.A. Sirtuin 6 promotes transforming growth factor-beta1/H2O2/HOCl-mediated enhancement of hepatocellular carcinoma cell tumorigenicity by suppressing cellular senescence (2015), Cancer Sci., 106, 559-566.
[Zhang 2015] Zhang, J.; Yin, X.J.; Xu, C.J.; Ning, Y.X.; Chen, M.; Zhang, H.; Chen, S.F.; Yao, L.Q. The histone deacetylase SIRT6 inhibits ovarian cancer cell proliferation via down-regulation of Notch 3 expression (2015), Eur. Rev. Med. Pharmacol. Sci., 19, 818-824.
[Maksin-Matveev 2015] Maksin-Matveev, A.; Kanfi, Y.; Hochhauser, E.; Isak, A.; Cohen, H.Y.; Shainberg, A. Sirtuin 6 protects the heart from hypoxic damage (2015), Exp. Cell Res., 330, 81-90.
[Etchegaray 2015] Etchegaray, J.P.; Chavez, L.; Huang, Y.; Ross, K.N.; Choi, J.; Martinez-Pastor, B.; Walsh, R.M.; Sommer, C.A.; Lienhard, M.; Gladden, A.; Kugel, S.; Silberman, D.M.; Ramaswamy, S.; Mostoslavsky, G.; Hochedlinger, K.; Goren, A.; Rao, A.; Mostoslavsky, R. The histone deacetylase SIRT6 controls embryonic stem cell fate via TET-mediated production of 5-hydroxymethylcytosine (2015), Nat. Cell Biol., 17, 545-557.
[Zhang 2016] Zhang, X.; Khan, S.; Jiang, H.; Antonyak, M.A.; Chen, X.; Spiegelman, N.A.; Shrimp, J.H.; Cerione, R.A.; Lin, H. Identifying the functional contribution of the defatty-acylase activity of SIRT6 (2016), Nat. Chem. Biol., 12, 614-620.
[Tasselli 2016] Tasselli, L.; Xi, Y.; Zheng, W.; Tennen, R.I.; Odrowaz, Z.; Simeoni, F.; Li, W.; Chua, K.F. SIRT6 deacetylates H3K18Ac at pericentric chromatin to prevent mitotic errors and cellular senescence (2016), Nat. Struct. Mol. Biol., 23, 434-440.
[Tian 2015] Tian, K.; Liu, Z.; Wang, J.; Xu, S.; You, T.; Liu, P. Sirtuin-6 inhibits cardiac fibroblasts differentiation into myofibroblasts via inactivation of nuclear factor kappaB signaling (2015), Transl. Res., 165, 374-386.
[Cui 2017] Cui, X.; Yao, L.; Yang, X.; Gao, Y.; Fang, F.; Zhang, J.; Wang, Q.; Chang, Y. SIRT6 regulates metabolic homeostasis in skeletal muscle through activation of AMPK (2017), Am. J. Physiol. Endocrinol. Metab., 313, E493-E505 .
[You 2017] You, W.; Rotili, D.; Li, T.M.; Kambach, C.; Meleshin, M.; Schutkowski, M.; Chua, K.F.; Mai, A.; Steegborn, C. Structural basis of sirtuin 6 activation by synthetic small molecules (2017), Angew. Chem. Int. Ed. Engl., 56, 1007-1011 .
[Hong 2020] Hong, J.; Mei, C.; Abbas Raza, S.; Khan, R.; Cheng, G.; Zan, L. SIRT6 cooperates with SIRT5 to regulate bovine preadipocyte differentiation and lipid metabolism via the AMPKalpha signaling pathway (2020), Arch. Biochem. Biophys., 681, 108260 .
[Sun 2019] Sun, S.; Liu, Z.; Feng, Y.; Shi, L.; Cao, X.; Cai, Y.; Liu, B. Sirt6 deacetylase activity regulates circadian rhythms via Per2 (2019), Biochem. Biophys. Res. Commun., 511, 234-238 .
[Kaluski 2017] Kaluski, S.; Portillo, M.; Besnard, A.; Stein, D.; Einav, M.; Zhong, L.; Ueberham, U.; Arendt, T.; Mostoslavsky, R.; Sahay, A.; Toiber, D. Neuroprotective functions for the histone deacetylase SIRT6 (2017), Cell Rep., 18, 3052-3062 .
[Pan 2016] Pan, H.; Guan, Di; Liu, X.; Li, J.; Wang, L.; Wu5, J.; Zhou1, J.; Zhang, W.; Ren, R.; Zhang, W.; Li, Y.; Yang, J.; Hao, Y.; Yuan, T.; Yuan, G.; Wang, H.; Ju, Z.; Mao, Z.; Li, J.; Qu, J.; Tang, F.; Liu, G.-H. SIRT6 safeguards human mesenchymal stem cells from oxidative stress by coactivating NRF2 (2016), Cell Res., 26, 190-205 .
[Jin 2020] Jin, Z.; Xiao, Y.; Yao, F.; Wang, B.; Zheng, Z.; Gao, H.; Lv, X.; Chen, L.; He, Y.; Wang, W.; Lin, R. SIRT6 inhibits cholesterol crystal-induced vascular endothelial dysfunction via Nrf2 activation (2020), Exp. Cell Res., 387, 111744 .
[Sociali 2019a] Sociali, G.; Grozio, A.; Caffa, I.; Schuster, S.; Becherini, P.; Damonte, P.; Sturla, L.; Fresia, C.; Passalacqua, M.; Mazzola, F.; Raffaelli, N.; Garten, A.; Kiess, W.; Cea, M.; Nencioni, A.; Bruzzone, S. SIRT6 deacetylase activity regulates NAMPT activity and NAD(P)(H) pools in cancer cells (2019), FASEB J., 33, 3704-3717 .
[Harlan 2019] Harlan, B.; Pehar, M.; Killoy, K.; Vargas, M. Enhanced SIRT6 activity abrogates the neurotoxic phenotype of astrocytes expressing ALS-linked mutant SOD1 (2019), FASEB J., 33, 7084-7091 .
[Garcia-Peterson 2017] Garcia-Peterson, L.; Ndiaye, M.; Singh, C.; Chhabra, G.; Huang, W.; Ahmad, N. SIRT6 histone deacetylase functions as a potential oncogene in human melanoma (2017), Genes Cancer, 8, 701-712 .
[Fan 2019] Fan, Y.; Yang, Q.; Yang, Y.; Gao, Z.; Ma, Y.; Zhang, L.; Liang, W.; Ding, G. Sirt6 suppresses high glucose-induced mitochondrial dysfunction and apoptosis in podocytes through AMPK activation (2019), Int. J. Biol. Sci., 15, 701-713 .
[Klein 2020] Klein, M.A.; Liu, C.; Kuznetsov, V.I.; Feltenberger, J.B.; Tang, W.; Denu, J.M. Mechanism of activation for the sirtuin 6 protein deacylase (2020), J. Biol. Chem., 295, 1385-1399 .
[Zhang 2019] Zhang, Q.; Tu, W.; Tian, K.; Han, L.; Wang, Q.; Chen, P.; Zhou, X. Sirtuin 6 inhibits myofibroblast differentiation via inactivating transforming growth factor-beta1/Smad2 and nuclear factor-kappaB signaling pathways in human fetal lung fibroblasts (2019), J. Cell. Biochem., 120, 93-104 .
[Cai 2020] Cai, J.; Liu, Z.; Huang, X.; Shu, S.; Hu, X.; Zheng, M.; Tang, C.; Liu, Y.; Chen, G.; Sun, L.; Liu, H.; Liu, F.; Cheng, J.; Dong, Z. The deacetylase sirtuin 6 protects against kidney fibrosis by epigenetically blocking beta-catenin targetgene expression (2020), Kidney Int., 97, 106-118 .
[Han 2019] Han, L.; Jia, L.; Wu, F.; Huang, C. Sirtuin6 (SIRT6) promotes the EMT of hepatocellular carcinoma by stimulating autophagic degradation of E-cadherin (2019), Mol. Cancer Res., 17, 2267-2280 .
[Sociali 2019b] Sociali, G.; Liessi, N.; Grozio, A.; Caffa, I.; Parenti, M.; Ravera, S.; Tasso, B.; Benzi, A.; Nencioni, A.; Del Rio, A.; Robina, I.; Millo, E.; Bruzzone, S. Differential modulation of SIRT6 deacetylase and deacylase activities by lysine-based small molecules (2019), Mol. Divers., 24, 655-671 .
[Hu 2018] Hu, J.; Deng, F.; Hu, X.; Zhang, W.; Zeng, X.; Tian, X. Histone deacetylase SIRT6 regulates chemosensitivity in liver cancer cells via modulation of FOXO3 activity (2018), Oncol. Rep., 40, 3635-3644 .
[Chang 2020] Chang, A.; Ferrer, C.; Mostoslavsky, R. SIRT6, a mammalian deacylase with multitasking abilities (2020), Physiol. Rev., 100, 145-169 .
[Samant 2017] Samant, S.; Kanwal, A.; Pillai, V.; Bao, R.; Gupta, M. The histone deacetylase SIRT6 blocks myostatin expression and development of muscle atrophy (2017), Sci. Rep., 7, 11744 .
[Gao 2018] Gao, Y.; Tan, J.; Jin, J.; Ma, H.; Chen, X.; Leger, B.; Xu, J.; Spagnol, S.; Dahl, K.; Levine, A.; Liu, Y.; Lan, L. SIRT6 facilitates directional telomere movement upon oxidative damage (2018), Sci. Rep., 8, 5407 .